SynGO synapse annotation of Chrna9
Organism: Rattus norvegicus
Type: Gene Ontology causal activity model
Rationale: Authors show that synaptic currents that inhibit cochlear hair cells is blocked by alphaBtx and strychnine. alpha9 nACHR subunit is specifically expressed in cochlear hair cells and is specifically targeted by alphaBtx and strychnin in these cells (alpha7 and muscle-type nAChRs that are also sensitive to alphaBtx are not expressed).. Experimental description: Tissues are of rat species: "We used whole-cell recording of IHCs in acutely excised apical turns of the rat organ of Corti (postnatal days 7 to 13)"

Annotated activities:
1. transmitter-gated monoatomic ion channel activity involved in regulation of postsynaptic membrane potential, enabled by Chrna9 [PMID 10875922]
   occurs in: cholinergic synapse (part of cochlea) [PMID 10875922]

Gene products: Chrna9